MNXR168275: reaction in the MetaNetX namespace

Reaction: N(2)-methylguanosine(10) in tRNA + S-adenosyl-L-methionine = N(2)-dimethylguanosine(10) in tRNA + S-adenosyl-L-homocysteine
Not balanced or not checked.
Compounds:
- N(2)-methylguanosine(10) in tRNA (MNXM1090061; rheaG:10357)
- S-adenosyl-L-methionine (MNXM1363767; chebi:59789), C15H23N6O5S, charge 1, SMILES C[S+](CC[C@H]([NH3+])C(=O)[O-])C[C@H]1O[C@@H](N2C=NC3=C2N=CN=C3N)[C@H](O)[C@@H]1O
- N(2)-dimethylguanosine(10) in tRNA (MNXM1090062; rheaG:10358)
- S-adenosyl-L-homocysteine (MNXM1102167; chebi:57856), C14H20N6O5S, charge 0, SMILES NC1=NC=NC2=C1N=CN2[C@@H]1O[C@H](CSCC[C@H]([NH3+])C(=O)[O-])[C@@H](O)[C@H]1O

The same reaction in each source database:
- Rhea 43132: N(2)-methylguanosine(10) in tRNA + S-adenosyl-L-methionine = N(2)-dimethylguanosine(10) in tRNA + S-adenosyl-L-homocysteine + H(+)
